OptFlux repository model Nmb_iTM560: Transport, Outer Membrane
Organism: an organism that the file does not name
8 reactions and 3 genes.
The model file names no subsystems; reactions are grouped by the subsystem or pathway that their identifiers have in BiGG, VMH, KEGG or MetaCyc, so a group may be only a fragment of its pathway.

reaction | equation | compartment | EC | gene rule | PMID
Fatty acid (dodecanoate) transport via facilitated irreversible diffusion (extracellular to periplasm) | Dodecanoate (n-C12:0) [extracellular space] => Dodecanoate (n-C12:0) [periplasm] | several | - | NMB0088 | -
Guanine transport via diffusion (extracellular to periplasm) | Guanine [extracellular space] <=> Guanine [periplasm] | several | - | NMB1429 or NMB2039 | -
Hexadecanoate transport via facilitated irreversible diffusion (extracellular to periplasm) | Hexadecanoate (n-C16:0) [extracellular space] => Hexadecanoate (n-C16:0) [periplasm] | several | - | NMB0088 | -
Hexadecenoate transport via facilitated irreversible diffusion (extracellular to periplasm) | Hexadecenoate (n-C16:1) [extracellular space] => Hexadecenoate (n-C16:1) [periplasm] | several | - | NMB0088 | -
Octadecanoate transport via facilitated irreversible diffusion (extracellular to periplasm) | Octadecanoate (n-C18:0) [extracellular space] => Octadecanoate (n-C18:0) [periplasm] | several | - | NMB0088 | -
Octadecenoate (n-C18:1) transport via facilitated irreversible diffusion (extracellular to periplasm) | Octadecenoate (n-C18:1) [extracellular space] => Octadecenoate (n-C18:1) [periplasm] | several | - | NMB0088 | -
Tetradecanoate transport via facilitated irreversible diffusion (extracellular to periplasm) | Tetradecanoate (n-C14:0) [extracellular space] => Tetradecanoate (n-C14:0) [periplasm] | several | - | NMB0088 | -
Tetradecenoate transport via facilitated irreversible diffusion (extracellular to periplasm) | Tetradecenoate (n-C14:1) [extracellular space] => Tetradecenoate (n-C14:1) [periplasm] | several | - | NMB0088 | -

Genes: NMB0088, NMB1429, NMB2039